U8 snoRNA-decapping enzyme (gene NUDT16, UniProt A1A4Q9, BMDBP00444)

Organism: Bos taurus
Type: enzyme
EC: 3.6.1.62, 3.6.1.64
General function: Involved in hydrolase activity
Specific function: RNA-binding and decapping enzyme that catalyzes the cleavage of the cap structure of snoRNAs and mRNAs in a metal-dependent manner. Part of the U8 snoRNP complex that is required for the accumulation of mature 5.8S and 28S rRNA. Has diphosphatase activity and removes m7G and/or m227G caps from U8 snoRNA and leaves a 5'monophosphate on the RNA. Catalyzes also the cleavage of the cap structure on mRNAs. Does not hydrolyze cap analog structures like 7-methylguanosine nucleoside triphosphate (m7GpppG). Also hydrolysis m7G- and m227G U3-capped RNAs but with less efficiencies. Has broad substrate specificity with manganese or cobalt as cofactor and can act on various RNA species. Binds to the U8 snoRNA; metal is not required for RNA-binding. May play a role in the regulation of snoRNAs and mRNAs degradation. Acts also as a phosphatase; hydrolyzes the non-canonical purine nucleotides inosine diphosphate (IDP) and deoxyinosine diphosphate (dITP) as well as guanosine diphosphate (GDP), deoxyguanosine diphosphate (dGDP), xanthine diphosphate (XDP), inosine triphosphate (ITP) and deoxyinosine triphosphate (ITP) to their respective monophosphate derivatives and does not distinguish between the deoxy- and ribose forms. The order of activity with different substrates is IDP > dIDP >> GDP = dGDP > XDP = ITP = dITP. Binds strongly to GTP, ITP and XTP. Participates in the hydrolysis of dIDP/IDP and probably excludes non-canonical purines from RNA and DNA precursor pools, thus preventing their incorporation into RNA and DNA and avoiding chromosomal lesions.

Associated metabolites:
Magnesium; Cobalt; Manganese